Regulon: EvgA regulon
Species: Escherichia coli K-12 MG1655
Database: RegulonDB 14.5
Description: The transcriptional activator EvgA initiates a complex activation cascade for gene products involved in acid resistance and multidrug resistance . It directly activates at least six operons, among which the safA-ydeO operon encodes two additional activator proteins. SafA is the connector protein for the PhoPQ two-component system, which is involved in acid resistance and Mg2+ homeostasis . YdeO is an AraC-like transcriptional activator for at least 12 operons, including the gadE-mdtE-mdtF operon . mdtEF encodes a multidrug efflux pump, and gadE encodes the master regulator for glutamate-dependent acid resistance . GadE activates transcription of two additional AraC-like transcriptional activators, GadX and GadW. The EvgA-YdeO-GadE circuit is very complex and involves feedback loops and autoactivation .
Encoded by: evgA
Also called: EvgA response regulator
Active forms: DNA-binding transcriptional activator EvgA-phosphorylated
Regulator type: transcription factor
Targets: 21 genes (21 activated, 0 repressed, 0 both)
Sequences: binding site in capitals, flanks in lower case

Regulated transcription units and genes:
- yegRZ (promoter yegRp, sigma70): yegR, uncharacterized protein YegR; G7121; yegZ, phage protein D
    activator when phosphorylated, site atgtccgtaaTTCCTACTTATGTAGGAAatgttgtaca at -72.5 from the transcription start; strong evidence (automated inference based on similarity to consensus sequences; binding of purified proteins; gene expression analysis). PMID 12694615, 19352034
- yfdX (promoter yfdXp, sigma70): yfdX, protein YfdX; frc, formyl-CoA transferase; oxc, oxalyl-CoA decarboxylase; yfdV, putative transport protein YfdV; yfdE, acetyl-CoA:oxalate CoA-transferase
    activator when phosphorylated, site cttgcgataaTAACTACAACTGTAAGATaaccctttca at -75.5 from the transcription start; strong evidence (binding of purified proteins; gene expression analysis). PMID 19352034
    activator when phosphorylated, site aggaagcataTTCCTACAATTGTAAGACtaaaatactt at -113.5 from the transcription start; strong evidence (automated inference based on similarity to consensus sequences; binding of purified proteins; gene expression analysis). PMID 12694615, 19352034
- acrD (promoter acrDp, sigma70): acrD, multidrug efflux pump RND permease AcrD
    activator when phosphorylated, site aatgtaatgcCTCCTACTGACCAAAGAAtacttgcact at -31.5 from the transcription start; weak evidence (automated inference based on similarity to consensus sequences; gene expression analysis). PMID 12951338
- evgLAS (promoter evgLp2, sigma70): evgL, protein EvgL; evgA, DNA-binding transcriptional activator EvgA; evgS, sensor histidine kinase EvgS
    activator when phosphorylated, site tgcaatacaaTTCTTACGCCTGTAGGATtagtaagaag at -109.5 from the transcription start; strong evidence (automated inference based on similarity to consensus sequences; binding of purified proteins; a person inferred or reviewed a computer inference of sequence function based on similarity to a consensus sequence.; gene expression analysis). PMID 12694615, 9532784, 14523115
- evgLAS (promoter evgLp1, sigma38): evgL, protein EvgL; evgA, DNA-binding transcriptional activator EvgA; evgS, sensor histidine kinase EvgS
    activator when phosphorylated, site tgcaatacaaTTCTTACGCCTGTAGGATtagtaagaag at -119.5 from the transcription start; strong evidence (automated inference based on similarity to consensus sequences; binding of purified proteins; a person inferred or reviewed a computer inference of sequence function based on similarity to a consensus sequence.; gene expression analysis). PMID 12694615, 9532784, 14523115
- gadEF-mdtEF (promoter gadEp2, sigma38): gadE, DNA-binding transcriptional activator GadE; gadF, small regulatory RNA GadF; mdtE, multidrug efflux pump membrane fusion protein MdtE; mdtF, multidrug efflux pump RND permease MdtF
    activator when phosphorylated; strong evidence (binding of purified proteins; gene expression analysis). PMID 15489450
- emrKY (promoter emrKp): emrK, tripartite efflux pump membrane fusion protein EmrK; emrY, tripartite efflux pump membrane subunit EmrY
    activator when phosphorylated, site cttcttactaATCCTACAGGCGTAAGAAttgtattgca at -73.5 from the transcription start; strong evidence (automated inference based on similarity to consensus sequences; binding of purified proteins; a person inferred or reviewed a computer inference of sequence function based on similarity to a consensus sequence.; gene expression analysis). PMID 10923791, 12694615, 14523115, 9532784
- safA-ydeO (promoter safAp, sigma70): safA, two-component system connector SafA; ydeO, DNA-binding transcriptional dual regulator YdeO
    activator when phosphorylated, site tataaacttcTGCCTACAGCTGTAAGAAactccgctca at -51.5 from the transcription start; strong evidence (automated inference based on similarity to consensus sequences; binding of purified proteins; gene expression analysis). PMID 12694615, 17998538, 19352034
- ydeP (promoter ydePp, sigma70): ydeP, putative oxidoreductase YdeP
    activator when phosphorylated, site gaaggctattAGCCTACACCTGTAAGAAaatccgcgca at -74.5 from the transcription start; strong evidence (automated inference based on similarity to consensus sequences; binding of purified proteins; gene expression analysis). PMID 12694615, 19352034
- frc (promoter frcp, sigma70): frc, formyl-CoA transferase
    activator when phosphorylated, site tcaccggcgcTTCTTACAGTTGTAAGAAtaacatcaca at -75.5 from the transcription start; strong evidence (automated inference based on similarity to consensus sequences; binding of purified proteins; gene expression analysis). PMID 12694615, 19352034
